Pathway: glycolate biosynthesis
Organism: Caulobacter vibrioides (strain ATCC 19089 / CIP 103742 / CB 15) (Caulobacter crescentus)

Class: Organic acid metabolism

Sub-pathway: glycolate from 2-phosphoglycolate
Step 1 of 1: Phosphoglycolate phosphatase, gene gph (CC_2305), UniProt Q9A5Z2, EC 3.1.3.18
  2-phosphoglycolate + H2O = glycolate + phosphate [RHEA:14369]
  Cofactors: Mg(2+)
  Evidence for the pathway: by sequence model
